Caption: Neuro-endocrine axis in chronic stress-induced tumor growth: Chronic stress induces the release of catecholamines, which bind to adrenergic receptors on cancer cells. Two primary sources of catecholamine release include the sympathetic nervous system, the adrenal glands, and the local release of catecholamines by the neurons innervating the tumor. The nerve-cancer crosstalk involves the binding of catecholamines to β2-AR, which triggers cAMP activation of key oncogenic pathways PI3/AKT, MAPK, and EGFR. Additionally, nerve growth factors released by CAFs in the TME promote axonogenesis and nerve recruitment, further facilitating tumor progression and metastasis. Cancer cells continuously provide positive feedback to neurons to promote neurogenesis by secreting neurotrophic growth factors, further increasing the tumor innervation by nerves. cAMP: cyclic adenosine monophosphate, NE: norepinephrine, Epi: epinephrine, CAFs: cancer-associated fibroblasts, PI3: phosphatidylinositol 3-kinase, AKT: protein kinase B, MAPK: mitogen-activated protein kinase, TME: tumor microenvironment and EGFR: epidermal growth factor receptor. Created with BioRender.com
Paper: Unraveling the nexus in the neuro-neoplastic progression of colorectal cancer: Potential role of β2-adrenergic receptor (β2-AR). Elizabeth Varghese, et al. J Adv Res. 2026 May;83(NA). PMC13131394, F2
Pathway figure: Neuro-endocrine axis in chronic stress-induced tumor growth: Chronic stress induces the release of catecholamines, which bind to adrenergic receptors on cancer cells
